Network of osteogenic specific proteins regulated by BMP2 signaling
Regulation of Osteogenic Differentiation of Rat Bone Marrow Stromal Cells on 2D Nanorod Substrates. Gagandeep Kaur, et al. Biomaterials. ;31(7):1732-1741. PMC4748726, F4

(A) Network of osteogenic specific proteins regulated by BMP2 signaling. (B) RT-qPCR generated profile for the normalized expression of genes after 1 day of osteogenic induction on TMV coated substrates (normalized with respect to TCP, day 1). (C) Differential expression of the genes shown in the pathway calculated via gene array analyses.

Text mining of the figure suggests these Homo sapiens genes: BMP2, ALPL, SPARC, IBSP, BGLAP, RUNX2, SPP1, COL1A1, COL1A2
Text mining of the figure suggests these Mus musculus genes: Bmp2, Alpl, Sparc, Ibsp, Bglap, Runx2, Spp1, Col1a1, Col1a2
